Pathway: tricarboxylic acid cycle
Organism: Staphylococcus aureus (strain MW2)

Class: Carbohydrate metabolism

Sub-pathway: (S)-malate from fumarate
Step 1 of 1: Fumarate hydratase class II, gene fumC (MW1792), UniProt Q8NVV1, EC 4.2.1.2
  (S)-malate = fumarate + H2O [RHEA:12460]
  Location: Cytoplasm
  Function: Involved in the TCA cycle. Catalyzes the stereospecific interconversion of fumarate to L-malate.
  Evidence for the pathway: by sequence model

Sub-pathway: oxaloacetate from (S)-malate (quinone route)
Step 1 of 1: Probable malate:quinone oxidoreductase 1, gene mqo1 (MW2286), UniProt P65423, EC 1.1.5.4
  (S)-malate + a quinone = a quinol + oxaloacetate [RHEA:46012]
  Cofactors: FAD
  Evidence for the pathway: by sequence model
Step 1 of 1: Probable malate:quinone oxidoreductase 2, gene mqo2 (MW2526), UniProt Q8NUM4, EC 1.1.5.4
  (S)-malate + a quinone = a quinol + oxaloacetate [RHEA:46012]
  Cofactors: FAD
  Evidence for the pathway: by sequence model

Sub-pathway: isocitrate from oxaloacetate
Step 2 of 2: Aconitate hydratase A, gene acnA (MW1237), UniProt P63434, EC 4.2.1.3, 4.2.1.99
  citrate = D-threo-isocitrate [RHEA:10336]
  (2S,3R)-3-hydroxybutane-1,2,3-tricarboxylate = 2-methyl-cis-aconitate + H2O [RHEA:17941]
  Cofactors: [4Fe-4S] cluster
  Evidence for the pathway: by similarity

Sub-pathway: succinate from succinyl-CoA (ligase route)
Step 1 of 1: Succinate--CoA ligase [ADP-forming] subunit beta, gene sucC (MW1128), UniProt P66872, EC 6.2.1.5
  succinyl-CoA + ADP + phosphate => succinate + ATP + CoA [RHEA:17661]
  succinyl-CoA + GDP + phosphate => GTP + succinate + CoA [RHEA:22120]
  Cofactors: Mg(2+)
  Function: Succinyl-CoA synthetase functions in the citric acid cycle (TCA), coupling the hydrolysis of succinyl-CoA to the synthesis of either ATP or GTP and thus represents the only step of substrate-level phosphorylation in the TCA. The beta subunit provides nucleotide specificity of the enzyme and binds the substrate succinate, while the binding sites for coenzyme A and phosphate are found in the alpha subunit.
  Evidence for the pathway: by sequence model
Step 1 of 1: Succinate--CoA ligase [ADP-forming] subunit alpha, gene sucD (MW1129), UniProt Q8NX01, EC 6.2.1.5
  succinyl-CoA + ADP + phosphate => succinate + ATP + CoA [RHEA:17661]
  succinyl-CoA + GDP + phosphate => GTP + succinate + CoA [RHEA:22120]
  Function: Succinyl-CoA synthetase functions in the citric acid cycle (TCA), coupling the hydrolysis of succinyl-CoA to the synthesis of either ATP or GTP and thus represents the only step of substrate-level phosphorylation in the TCA. The alpha subunit of the enzyme binds the substrates coenzyme A and phosphate, while succinate binding and nucleotide specificity is provided by the beta subunit.
  Evidence for the pathway: by sequence model
